# Dopamine-DRD-GNAQ/S signaling pathway
KEGG network element N01897, Homo sapiens
Type: Reference

Definition
Dopamine -> DRD1/5 -> (GNAQ,GNAS,GNAL) -> (PLCB,ADCY5)

Steps
1. Dopamine activates DRD1/5 (DRD1, DRD5).
2. DRD1/5 activates (GNAQ,GNAS,GNAL).
3. (GNAQ,GNAS,GNAL) activates (PLCB,ADCY5) (((PLCB1, PLCB2, PLCB3, PLCB4), ADCY5)).

Metabolites
- Dopamine (C03758)

Genes
- DRD1; dopamine receptor D1 (GeneID 1812)
- DRD5; dopamine receptor D5 (GeneID 1816)
- GNAQ; G protein subunit alpha q (GeneID 2776)
- GNAS; GNAS complex locus (GeneID 2778)
- GNAL; G protein subunit alpha L (GeneID 2774)
- PLCB1; phospholipase C beta 1 (GeneID 23236)
- PLCB2; phospholipase C beta 2 (GeneID 5330)
- PLCB3; phospholipase C beta 3 (GeneID 5331)
- PLCB4; phospholipase C beta 4 (GeneID 5332)
- ADCY5; adenylate cyclase 5 (GeneID 111)

Network maps
- Neuroactive ligand signaling (nt06544)

Pathways
- Dopaminergic synapse (hsa04728)
- Neuroactive ligand signaling (hsa04082)

References
- Channer B et al. Dopamine, Immunity, and Disease. Pharmacol Rev 75:62-158 (2023) doi:10.1124/pharmrev.122.000618
- Klein MO et al. Dopamine: Functions, Signaling, and Association with Neurological Diseases. Cell Mol Neurobiol 39:31-59 (2019) doi:10.1007/s10571-018-0632-3
